Transcription factor: HIF1A (hypoxia inducible factor 1 subunit alpha)
Organism: Homo sapiens
Source: OmniPath curated transcription factor targets (part 1 of 2)

Targets, with the resources that list them (939):
- FZD3: DoRothEA, PAZAR; PMID 21447827
- FOXM1: CollecTRI, DoRothEA, DoRothEA-A, ExTRI, HTRI, HTRIdb, NTNU.Curated, TFe; PMID 19097132, 22831955
- SERTAD1: DoRothEA, HTRIdb, PAZAR; PMID 19828020
- COQ7: HTRIdb; PMID 19828020
- RASSF4: DoRothEA, HOCOMOCO, HTRIdb, PAZAR; PMID 19828020
- CP: CollecTRI, DoRothEA, DoRothEA-A, ExTRI, HTRIdb, NTNU.Curated, PAZAR, TFe; PMID 10777486, 19828020
- NOCT (nocturnin): ARACNe-GTEx, DoRothEA, HTRIdb, PAZAR; PMID 19828020
- HMMR: DoRothEA, HTRIdb, PAZAR; PMID 19828020
- CSTB: HTRIdb; PMID 19828020
- CLXN: DoRothEA, PAZAR; PMID 19828020
- ARL4D: HTRIdb; PMID 19828020
- ARL4A: DoRothEA, HTRIdb, PAZAR; PMID 19828020
- TRIT1: DoRothEA, HTRIdb, PAZAR; PMID 19828020
- NUP210: DoRothEA, PAZAR; PMID 21447827
- CRKL: HTRIdb; PMID 19828020
- FASTKD2: DoRothEA, HTRIdb, PAZAR; PMID 19828020
- GBE1: ARACNe-GTEx, CollecTRI, DoRothEA, DoRothEA-A, HTRIdb, PAZAR, RegNetwork, TRED; PMID 19828020, 21447827
- TNNI2: HTRIdb; PMID 19828020
- GPI: HTRIdb; PMID 19828020
- ELP1: HTRIdb; PMID 19828020
- ADD3: DoRothEA, HTRIdb, PAZAR; PMID 19828020
- TULP4: HTRIdb; PMID 19828020
- DACH2: HTRIdb; PMID 19828020
- C2orf42: HTRIdb; PMID 19828020
- ELK1: HTRIdb; PMID 19828020
- EXOC5 (exocyst complex component 5): HTRIdb; PMID 19828020
- MRPS18B: HTRIdb; PMID 19828020
- AGTR1: CollecTRI, DoRothEA, TRRUST; PMID 15718424
- EIF4A1: HTRIdb; PMID 19828020
- MAB21L1: DoRothEA, HTRIdb, PAZAR; PMID 19828020
- HCN2: HTRIdb; PMID 19828020
- ENTREP2: DoRothEA, HTRIdb, PAZAR; PMID 19828020
- NSMCE3 (NSE3 component of SMC5/6 complex): HTRIdb; PMID 19828020
- DHCR7: HTRIdb; PMID 19828020
- HPS5: DoRothEA, HTRIdb, PAZAR; PMID 19828020, 21447827
- STC2: CollecTRI, DoRothEA, DoRothEA-A, ExTRI, HTRIdb, IntAct, NTNU.Curated, PAZAR, SIGNOR; PMID 18394600, 19828020, 23746844
- HEXA: DoRothEA, HTRIdb, PAZAR; PMID 19828020
- KDM4C: CollecTRI, DoRothEA, HOCOMOCO, HTRIdb, PAZAR, SIGNOR; PMID 32938217, 19828020, 21447827
- ZFAT: DoRothEA, PAZAR, ReMap; PMID 21447827
- CARHSP1: DoRothEA, HTRIdb, PAZAR; PMID 19828020
- PLOD2: ARACNe-GTEx, DoRothEA, HTRIdb, PAZAR; PMID 19828020
- STC1: CollecTRI, DoRothEA, ExTRI, HTRIdb, PAZAR; PMID 18652825, 19628018, 19828020
- CRYBA2: DoRothEA, PAZAR; PMID 21447827
- KLF2: DoRothEA, PAZAR; PMID 21447827
- ZNF598: DoRothEA, HTRIdb, PAZAR; PMID 19828020
- PARVB: DoRothEA, HTRIdb, JASPAR, PAZAR; PMID 19828020
- DNAJC8: HTRIdb; PMID 19828020
- HORMAD2: HTRIdb; PMID 19828020
- TRPM4: DoRothEA, PAZAR; PMID 21447827
- ARNT: CollecTRI, DoRothEA, ExTRI, TRRUST; PMID 12239177, 20440072
- ACE (angiotensin I converting enzyme): CollecTRI, DoRothEA, ExTRI, Pavlidis2021, TRRUST; PMID 19592460
- LDHA: ARACNe-GTEx, CollecTRI, DoRothEA, DoRothEA-A, ExTRI, HOCOMOCO, HTRIdb, IntAct, KEGG, NTNU.Curated, PAZAR, Pavlidis2021, RegNetwork, TFactS, TRED, TRRUST; PMID 15794924, 16319523, 19828020, 8089148, 8955077, 9632793, 9746763, 9748288
- HEMK2: DoRothEA, HTRIdb, PAZAR; PMID 19828020
- ARRDC2: DoRothEA, HTRIdb, PAZAR; PMID 19828020
- AOX1: HTRIdb; PMID 19828020
- LEP: CollecTRI, DoRothEA, ExTRI, NTNU.Curated, PAZAR, RegNetwork, TFe, TRED, TRRUST; PMID 12215445, 17255327, 17653093, 18559540, 19080496
- FAM131C: DoRothEA, HTRIdb, PAZAR; PMID 19828020, 21447827
- DENND5A: ARACNe-GTEx, DoRothEA, HTRIdb, PAZAR; PMID 19828020
- TLR2 (toll like receptor 2): ARACNe-GTEx, CollecTRI, DoRothEA, DoRothEA-A, HTRIdb, JASPAR, TFe, TRRUST; PMID 18159247, 19828020
- CDC34: HTRIdb; PMID 19828020
- DUSP3 (dual specificity phosphatase 3): HTRIdb; PMID 19828020
- PRKAB2: DoRothEA, PAZAR; PMID 21447827
- AGPAT2: HTRIdb; PMID 19828020
- PRDM16: DoRothEA, HTRIdb, ReMap; PMID 19828020
- FTSJ1 (FtsJ RNA 2'-O-methyltransferase 1): DoRothEA, HTRIdb, PAZAR; PMID 19828020
- VPS45: DoRothEA, HTRIdb, PAZAR; PMID 19828020
- INHA (inhibin subunit alpha): DoRothEA, HTRIdb, PAZAR; PMID 19828020
- MAP2K5 (mitogen-activated protein kinase kinase 5): DoRothEA, PAZAR; PMID 21447827
- CISD1: HTRIdb; PMID 19828020
- CLPB: DoRothEA, HTRIdb, PAZAR; PMID 19828020
- SSRP1: HTRIdb; PMID 19828020
- PDLIM2: DoRothEA, HTRIdb, PAZAR; PMID 19828020
- DPYSL2: DoRothEA, PAZAR; PMID 21447827
- VWCE (von Willebrand factor C and EGF domains): HTRIdb; PMID 19828020
- CCND1: CollecTRI, DoRothEA, ExTRI, GEREDB, NTNU.Curated, RegNetwork, TRED, TRRUST; PMID 15991006, 20179204, 20360945, 23455892
- SON: HTRIdb; PMID 19828020
- RAPGEF6: HTRIdb; PMID 19828020
- HDHD5: DoRothEA, HTRIdb, JASPAR, PAZAR; PMID 19828020
- JAM2: DoRothEA, HTRIdb, PAZAR; PMID 19828020
- ATP5IF1: CollecTRI, DoRothEA, ExTRI, HTRIdb, PAZAR; PMID 21412184, 19828020
- PRPSAP1 (phosphoribosyl pyrophosphate synthetase associated protein 1): DoRothEA, HTRIdb, PAZAR; PMID 19828020
- EDNRB: ARACNe-GTEx, CollecTRI, DoRothEA, ExTRI, TRRUST; PMID 18411415, 19783678
- SLC28A1: HTRIdb; PMID 19828020
- ENKUR: DoRothEA, HTRIdb, PAZAR; PMID 19828020
- HIF1A: CollecTRI, DoRothEA, ExTRI, TRRUST; PMID 11359907, 11440977, 12370277, 12479793, 12586627, 12928580, 14744852, 15199132 and 55 more
- DNAJB2: ARACNe-GTEx, DoRothEA, HTRIdb, PAZAR; PMID 19828020
- RUVBL2: HTRIdb; PMID 19828020
- ARF6 (ARF GTPase 6): HTRIdb; PMID 19828020
- PTGIS: DoRothEA, PAZAR; PMID 21447827
- CCNG2: DoRothEA, HTRIdb, PAZAR; PMID 19828020
- DIPK1B: HTRIdb; PMID 19828020
- H2AJ: HTRIdb; PMID 19828020
- P4HB: DoRothEA, HTRIdb, PAZAR; PMID 19828020
- CCDC97: HTRIdb; PMID 19828020
- CGGBP1: DoRothEA, HTRIdb, PAZAR; PMID 19828020
- BSCL2: DoRothEA, HTRIdb, PAZAR; PMID 19828020
- RUNX1: ARACNe-GTEx, DoRothEA, HTRIdb, PAZAR, ReMap; PMID 19828020
- RBM39: DoRothEA, HTRIdb, PAZAR; PMID 19828020
- APBA3: HTRIdb; PMID 19828020
- CDH23: DoRothEA, PAZAR; PMID 21447827
- TMPRSS3: DoRothEA, PAZAR; PMID 21447827
- ACTL7B: DoRothEA, HTRIdb, PAZAR; PMID 19828020
- ZRANB3: DoRothEA, PAZAR; PMID 21447827
- PNPLA8 (patatin like domain 8, phospholipase A2): ARACNe-GTEx, DoRothEA, HTRIdb, PAZAR; PMID 19828020
- SLC41A2: DoRothEA, HTRIdb, PAZAR, ReMap; PMID 19828020
- RBM8A: DoRothEA, HTRIdb, PAZAR; PMID 19828020
- MIMS1: ARACNe-GTEx, DoRothEA, HOCOMOCO, HTRIdb, PAZAR; PMID 19828020
- ARLN: DoRothEA, HTRIdb, PAZAR; PMID 19828020
- NUDCD2: HTRIdb; PMID 19828020
- PPAN: HTRIdb; PMID 19828020
- APEX1: CollecTRI, DoRothEA, ExTRI, TRRUST; PMID 14599768, 19101986, 19524065
- RAP2B: DoRothEA, HTRIdb, PAZAR; PMID 19828020
- WSB1: CollecTRI, DoRothEA, ExTRI, HTRIdb, PAZAR; PMID 23792163, 19828020
- FKBP14 (FKBP prolyl isomerase 14): HTRIdb; PMID 19828020
- KCNJ2: DoRothEA, PAZAR; PMID 21447827
- PJA2: DoRothEA, HTRIdb, PAZAR; PMID 19828020
- ANXA2R: HTRIdb; PMID 19828020
- TSFM: HTRIdb; PMID 19828020
- MRPL23: HTRIdb; PMID 19828020
- FKBP15 (FKBP prolyl isomerase family member 15): DoRothEA, HTRIdb, PAZAR; PMID 19828020
- ALKBH5: DoRothEA, HTRIdb, PAZAR; PMID 19828020
- VIPAS39: HTRIdb; PMID 19828020
- RRP12: DoRothEA, PAZAR; PMID 21447827
- AJM1: HTRIdb; PMID 19828020
- POU2F1: DoRothEA, HTRIdb, PAZAR; PMID 19828020
- GRB10: DoRothEA, PAZAR, ReMap; PMID 21447827
- PPARA: CollecTRI, DoRothEA, HOCOMOCO, TRRUST; PMID 14521756
- SAP30: DoRothEA, HTRIdb, PAZAR; PMID 19828020
- TOP3A: DoRothEA, HTRIdb, PAZAR; PMID 19828020
- SLC30A10: HTRIdb; PMID 19828020
- PEX11B: HTRIdb; PMID 19828020
- ERRFI1: CollecTRI, DoRothEA, DoRothEA-A, PAZAR, RegNetwork, TRED; PMID 21447827
- SYT8: HTRIdb; PMID 19828020
- KANK1: HTRIdb; PMID 19828020
- PNRC1: DoRothEA, HTRIdb, PAZAR; PMID 19828020
- RABGAP1: DoRothEA, PAZAR; PMID 21447827
- DNAI1: HTRIdb; PMID 19828020
- TF: CollecTRI, DoRothEA, DoRothEA-A, ExTRI, GEREDB, HTRIdb, KEGG, NTNU.Curated, PAZAR, RegNetwork, TFe, TRED; PMID 12393745, 19828020, 9242677
- PPP1R3C (protein phosphatase 1 regulatory subunit 3C): CollecTRI, DoRothEA, DoRothEA-A, HTRIdb, PAZAR, TRRUST; PMID 19828020, 20888814, 21447827
- HSP90B1: ARACNe-GTEx, CollecTRI, DoRothEA, DoRothEA-A, ExTRI, HTRIdb, PAZAR, TFactS, TFe; PMID 15620698, 19828020
- RMI1: HTRIdb; PMID 19828020
- SERPINE1: ARACNe-GTEx, CollecTRI, DoRothEA, DoRothEA-A, ExTRI, HTRIdb, KEGG, NTNU.Curated, PAZAR, RegNetwork, TFactS, TFe, TRED, TRRUST; PMID 10590062, 11313255, 11877282, 12393531, 14567996, 14708599, 14978738, 15968405 and 15 more
- NEK6: HTRIdb; PMID 19828020
- EPHB6: ARACNe-GTEx, DoRothEA, HTRIdb, PAZAR; PMID 19828020
- CDH13: CollecTRI, DoRothEA, DoRothEA-A, PAZAR, RegNetwork, TRED; PMID 21447827
- FAM174A: DoRothEA, HTRIdb, PAZAR; PMID 19828020
- NOP53: HTRIdb; PMID 19828020
- MLH3: DoRothEA, HTRIdb, PAZAR; PMID 19828020
- ULK2: DoRothEA, PAZAR; PMID 21447827
- ATG2B: DoRothEA, HTRIdb, PAZAR; PMID 19828020
- NPW: HTRIdb; PMID 19828020
- SCD: DoRothEA, HTRIdb, PAZAR; PMID 19828020
- SMG9: DoRothEA, PAZAR; PMID 21447827
- P2RX3: DoRothEA, HTRIdb, PAZAR; PMID 19828020
- TMEM45A: DoRothEA, HTRIdb, PAZAR; PMID 19828020
- CAPG: CollecTRI, DoRothEA, ExTRI, GEREDB, HTRI, HTRIdb; PMID 19188659, 19637235
- TNS3: DoRothEA, HTRIdb, PAZAR, ReMap; PMID 19828020
- CYP27B1: HTRIdb; PMID 19828020
- NVL: DoRothEA, PAZAR; PMID 21447827
- CSTF1: DoRothEA, HTRIdb, PAZAR; PMID 19828020
- ROMO1: HTRIdb; PMID 19828020
- MET: CollecTRI, DoRothEA, DoRothEA-A, ExTRI, HTRI, HTRIdb, TFe, TRRUST; PMID 16099863, 17028975
- NGLY1: DoRothEA, PAZAR; PMID 21447827
- ADAT2: HTRIdb; PMID 19828020
- LRRC56: DoRothEA, PAZAR; PMID 21447827
- CARS2: HTRIdb; PMID 19828020
- KDM5A: CollecTRI, SIGNOR; PMID 32938217
- P4HA1 (prolyl 4-hydroxylase subunit alpha 1): ARACNe-GTEx, DoRothEA, HTRIdb, PAZAR; PMID 19828020
- NAA15: HTRIdb; PMID 19828020
- HNRNPK: ARACNe-GTEx, DoRothEA, PAZAR; PMID 19828020
- NAGS: DoRothEA, HTRIdb, PAZAR; PMID 19828020
- ZNF148: DoRothEA, PAZAR; PMID 21447827
- SBF2: ARACNe-GTEx, DoRothEA, PAZAR; PMID 21447827
- ENO1: ARACNe-GTEx, CollecTRI, DoRothEA, DoRothEA-A, GOA, HTRIdb, KEGG, PAZAR, RegNetwork, TFactS, TFe, TRED, TRRUST; PMID 15459207, 19828020, 8955077
- SND1: ARACNe-GTEx, DoRothEA, HTRIdb, PAZAR; PMID 19828020
- IL1B: CollecTRI, DoRothEA, DoRothEA-A, ExTRI, SIGNOR, TFe; PMID 16504308, 17548584, 19490965, 20865400, 22964004, 24352507, 25750431
- PLIN2: DoRothEA, HOCOMOCO, HTRIdb, JASPAR, RegNetwork, TRED; PMID 19828020
- CHD8: DoRothEA, PAZAR; PMID 21447827
- PSMD9: HTRIdb; PMID 19828020
- SCTR: HTRIdb; PMID 19828020
- NIBAN2: DoRothEA, HTRIdb, PAZAR; PMID 19828020
- DHX57: DoRothEA, PAZAR; PMID 21447827
- FAM162A (family with sequence similarity 162 member A): CollecTRI, DoRothEA, DoRothEA-A, HTRIdb, JASPAR, PAZAR, Pavlidis2021, RegNetwork, SIGNOR, TRED, TRRUST; PMID 15082785, 19828020
- GPATCH1: HTRIdb; PMID 19828020
- KRR1: DoRothEA, HTRIdb, PAZAR; PMID 19828020
- CISD2: HTRIdb; PMID 19828020
- SLC35A4 (solute carrier family 35 member A4): DoRothEA, HTRIdb, PAZAR; PMID 19828020
- AGGF1: DoRothEA, HTRIdb, JASPAR, PAZAR; PMID 19828020
- KITLG: CollecTRI, CytReg, DoRothEA, DoRothEA-A, ExTRI, HTRI, HTRIdb, TFe; PMID 18339685
- ATP5PO (ATP synthase peripheral stalk subunit OSCP): DoRothEA, HTRIdb, PAZAR; PMID 19828020
- S100A4 (S100 calcium binding protein A4): CollecTRI, DoRothEA, ExTRI, HTRI, HTRIdb, NTNU.Curated; PMID 19637235
- UPRT: DoRothEA, HTRIdb, PAZAR; PMID 19828020
- PRELID2: DoRothEA, HTRIdb, PAZAR; PMID 19828020
- ATXN7: DoRothEA, PAZAR; PMID 21447827
- CHSY1: ARACNe-GTEx, DoRothEA, HTRIdb, JASPAR, PAZAR; PMID 19828020
- R3HCC1L: DoRothEA, HTRIdb, PAZAR; PMID 19828020
- TBK1: ARACNe-GTEx, DoRothEA, HTRIdb, PAZAR; PMID 19828020
- ARHGEF39: HTRIdb; PMID 19828020
- PCSK6: DoRothEA, HTRIdb, ReMap; PMID 19828020
- SLC8A3: HTRIdb; PMID 19828020
- ALOX5AP: CollecTRI, DoRothEA, ExTRI, GEREDB, TRRUST; PMID 18945963, 20194722, 20448047
- ZNF547: DoRothEA, HTRIdb, PAZAR; PMID 19828020
- FGF11: DoRothEA, HTRIdb, PAZAR; PMID 19828020
- MRPL14: HTRIdb; PMID 19828020
- CHD3: HTRIdb; PMID 19828020
- CCR7: CollecTRI, DoRothEA, ExTRI, TRRUST; PMID 17178876, 19305150
- PLEKHG6: DoRothEA, PAZAR; PMID 21447827
- FANCM: DoRothEA, HTRIdb, PAZAR; PMID 19828020
- KDM2B: CollecTRI, SIGNOR; PMID 32938217
- KXD1: DoRothEA, HTRIdb, PAZAR; PMID 19828020
- CNOT9: DoRothEA, HTRIdb, PAZAR; PMID 19828020
- CAPRIN1: HTRIdb; PMID 19828020
- RASSF1: DoRothEA, HTRIdb, PAZAR; PMID 19828020
- ASS1: CollecTRI, DoRothEA, TRRUST; PMID 19934275
- MIF: CollecTRI, DoRothEA, DoRothEA-A, GEREDB, HTRIdb, PAZAR, TFe, TRRUST; PMID 16854377, 17998063, 19828020, 20606117, 20727156
- BNIP3L: ARACNe-GTEx, CollecTRI, DoRothEA, DoRothEA-A, GEREDB, HOCOMOCO, HTRIdb, KEGG, PAZAR; PMID 19828020, 20864819
- ECE2 (endothelin converting enzyme 2): DoRothEA, HTRIdb, PAZAR; PMID 19828020
- IL12A (interleukin 12A): DoRothEA, PAZAR; PMID 21447827
- JUN: CollecTRI, DoRothEA, ExTRI, HTRIdb, PAZAR; PMID 15794924, 19828020
- PEBP4: DoRothEA, PAZAR; PMID 21447827
- PAPPA2 (pappalysin 2): DoRothEA, PAZAR; PMID 21447827
- GPN3: HTRIdb; PMID 19828020
- KCMF1: HTRIdb; PMID 19828020
- ADPRS: DoRothEA, HTRIdb, PAZAR; PMID 19828020
- SEPTIN9: DoRothEA, PAZAR, ReMap; PMID 21447827
- TRIM9: DoRothEA, HTRIdb, PAZAR; PMID 19828020
- MED26: HTRIdb; PMID 19828020
- CHD6: DoRothEA, HTRIdb, ReMap; PMID 19828020
- C17orf100: DoRothEA, HTRIdb, PAZAR; PMID 19828020
- PNKP: HTRIdb; PMID 19828020
- KRCC1 (lysine rich coiled-coil 1): DoRothEA, HTRIdb, PAZAR; PMID 19828020
- ESCO1: DoRothEA, HTRIdb, PAZAR; PMID 19828020
- TM9SF2: DoRothEA, HTRIdb, PAZAR; PMID 19828020
- SLC2A1 (solute carrier family 2 member 1): CollecTRI, DoRothEA, DoRothEA-A, ExTRI, HTRIdb, KEGG, PAZAR, RegNetwork, TRED, TRRUST; PMID 11120745, 15525582, 15620252, 16025159, 17322369, 17426252, 17431122, 17486380 and 4 more
- HNRNPUL1 (heterogeneous nuclear ribonucleoprotein U like 1): HTRIdb; PMID 19828020
- RRP1: HTRIdb; PMID 19828020
- NAT10: DoRothEA, HTRIdb, JASPAR, PAZAR; PMID 19828020
- AKAP10: DoRothEA, HTRIdb, PAZAR; PMID 19828020
- HAT1 (histone acetyltransferase 1): PAZAR; PMID 21447827
- HECW1: DoRothEA, HTRIdb, JASPAR, ReMap; PMID 19828020
- BSG: CollecTRI, DoRothEA, ExTRI, HTRIdb, PAZAR; PMID 22678117, 19828020
- NME1: HTRIdb; PMID 19828020
- NCOA7: ARACNe-GTEx, DoRothEA, HTRIdb, PAZAR; PMID 19828020
- GNAQ: HTRIdb; PMID 19828020
- PSMB6: HTRIdb; PMID 19828020
- MAML1: DoRothEA, HTRIdb, PAZAR; PMID 19828020
- LONP1: HTRIdb; PMID 19828020
- ARHGAP5: DoRothEA, HTRIdb, PAZAR; PMID 19828020, 21447827
- VEGFA: CollecTRI, DoRothEA, DoRothEA-A, ExTRI, HOCOMOCO, HTRIdb, IntAct, JASPAR, KEGG, KEGG-MEDICUS, NTNU.Curated, PAZAR, RegNetwork, SIGNOR, TFactS, TFe, TRED, TRRUST; PMID 10415537, 10477681, 10611972, 10640274, 10702253, 10837481, 10882714, 10987301 and 176 more
- CYBC1: HTRIdb; PMID 19828020
- UXT: DoRothEA, HTRIdb, PAZAR; PMID 19828020
- FAHD1: DoRothEA, HTRIdb, PAZAR; PMID 19828020
- ACE2: CollecTRI, DoRothEA, ExTRI, GEREDB, Pavlidis2021, TRRUST; PMID 19592460
- ALAS2: CollecTRI, DoRothEA, DoRothEA-A, ExTRI, HTRI, HTRIdb, RegNetwork, SIGNOR, TRED, TRRUST; PMID 21207956
- GTSE1: HTRIdb; PMID 19828020
- CDH1: CollecTRI, DoRothEA, GEREDB, TRRUST; PMID 16956360, 22295844
- MRPL54: DoRothEA, HTRIdb, PAZAR; PMID 19828020
- MTMR7: HTRIdb; PMID 19828020
- CATSPERD: DoRothEA, HTRIdb, PAZAR; PMID 19828020
- SPICE1: DoRothEA, HTRIdb, PAZAR; PMID 19828020
- DCAF11 (DDB1 and CUL4 associated factor 11): HTRIdb; PMID 19828020
- BCAT1: DoRothEA, HTRIdb, PAZAR; PMID 19828020
- ARID1B: DoRothEA, HTRIdb, PAZAR, ReMap; PMID 19828020, 21447827
- HSF4: DoRothEA, HTRIdb, PAZAR; PMID 19828020
- SEC14L2 (SEC14 like lipid binding 2): DoRothEA, HTRIdb, PAZAR; PMID 19828020
- ARL6: DoRothEA, HTRIdb, PAZAR; PMID 19828020
- GPATCH11: DoRothEA, HTRIdb, PAZAR; PMID 19828020
- INO80D: HTRIdb; PMID 19828020
- TNFRSF10D (TNF receptor superfamily member 10d): DoRothEA, HTRIdb, PAZAR; PMID 19828020
- TBC1D22A: DoRothEA, HTRIdb, PAZAR; PMID 19828020
- EGLN3: CollecTRI, DoRothEA, DoRothEA-A, ExTRI, HTRIdb, PAZAR, Pavlidis2021, ReMap, RegNetwork, TFe, TRED, TRRUST; PMID 15156561, 15823097, 19828020, 20727020, 22555025
- ABCB1: CollecTRI, DoRothEA, ExTRI, RegNetwork, SIGNOR, TFactS, TFe, TRED, TRRUST; PMID 12067980, 17433259, 17452336, 19128456, 20099200
- KCNJ15 (potassium inwardly rectifying channel subfamily J member 15): HTRIdb; PMID 19828020
- RNF181: DoRothEA, HTRIdb, PAZAR; PMID 19828020
- MDH1: DoRothEA, HTRIdb, PAZAR; PMID 19828020
- ORMDL1: HTRIdb; PMID 19828020
- RPS6KB2 (ribosomal protein S6 kinase B2): DoRothEA, HTRIdb, PAZAR; PMID 19828020
- GDF15: HTRIdb; PMID 19828020
- CXCL16 (C-X-C motif chemokine ligand 16): HTRIdb; PMID 19828020
- PCBP1: DoRothEA, HTRIdb, PAZAR; PMID 19828020
- TARS3: HTRIdb; PMID 19828020
- RELL1: ARACNe-GTEx, DoRothEA, HTRIdb, PAZAR; PMID 19828020
- DEPP1: HTRIdb; PMID 19828020
- TRMT61B: HTRIdb; PMID 19828020
- RERE: DoRothEA, PAZAR, ReMap; PMID 21447827
- FAM13A: DoRothEA, HTRIdb, PAZAR; PMID 19828020
- ING2: DoRothEA, HTRIdb, PAZAR; PMID 19828020
- PPP6R3: DoRothEA, PAZAR; PMID 21447827
- NFS1: HTRIdb; PMID 19828020
- AZIN1: ARACNe-GTEx, DoRothEA, PAZAR; PMID 21447827
- TFRC: ARACNe-GTEx, CollecTRI, DoRothEA, ExTRI, GEREDB, KEGG, PAZAR, RegNetwork, TFactS, TFe, TRED, TRRUST; PMID 10446187, 10446188, 10518614, 13679021, 16510596, 18519569, 23160040
- FZD5: HTRIdb; PMID 19828020
- PGS1: DoRothEA, HTRIdb, PAZAR; PMID 19828020
- ADSS1: HTRIdb; PMID 19828020
- NDUFC1: DoRothEA, HTRIdb, PAZAR; PMID 19828020
- NMNAT1: DoRothEA, HTRIdb, PAZAR; PMID 19828020
- DDX41: DoRothEA, HTRIdb, PAZAR; PMID 19828020
- HMOX1: ARACNe-GTEx, CollecTRI, DoRothEA, DoRothEA-A, ExTRI, GEREDB, HTRIdb, KEGG, RegNetwork, TRED; PMID 10600883, 11356853, 11592948, 14970910, 15050899, 15805230, 17122584, 17389506 and 7 more
- DARS1: DoRothEA, HTRIdb, PAZAR; PMID 19828020
- RASD1: HTRIdb; PMID 19828020
- FBXO17: HTRIdb; PMID 19828020
- ACTR1B: DoRothEA, HTRIdb, PAZAR; PMID 19828020
- THAP5: HTRIdb; PMID 19828020
- RHOBTB3: DoRothEA, PAZAR; PMID 19828020
- SRSF7: HTRIdb; PMID 19828020
- SLC35H1: DoRothEA, PAZAR; PMID 21447827
- BDKRB2: HTRIdb; PMID 19828020
- RAD51B (RAD51 paralog B): DoRothEA, PAZAR, ReMap; PMID 21447827
- CHD1L: DoRothEA, HTRIdb, PAZAR; PMID 19828020, 21447827
- HEATR5B: HTRIdb; PMID 19828020
- NCKAP5: DoRothEA, PAZAR; PMID 21447827
- HBEGF: CollecTRI, DoRothEA, TRRUST; PMID 22641673
- CHCHD1: HTRIdb; PMID 19828020
- ERBB3: HTRIdb; PMID 19828020
- VAMP5 (vesicle associated membrane protein 5): HTRIdb; PMID 19828020
- HILPDA (hypoxia inducible lipid droplet associated): HTRIdb; PMID 19828020
- NQO2: HTRIdb; PMID 19828020
- SALL1: DoRothEA, HTRIdb, PAZAR; PMID 19828020
- NBAS: DoRothEA, HTRIdb, PAZAR; PMID 19828020
- CFAP251: DoRothEA, HTRIdb, PAZAR; PMID 19828020
- C8orf58: HTRIdb; PMID 19828020
- SLC1A2: HTRIdb; PMID 19828020
- MUC1: CollecTRI, DoRothEA, ExTRI, NTNU.Curated, TFe, TRRUST; PMID 19141292, 19549898, 22869720
- SLC38A3: HTRIdb; PMID 19828020
- RNF145: ARACNe-GTEx, DoRothEA, HTRIdb, PAZAR; PMID 19828020
- VGLL4: DoRothEA, HTRIdb, JASPAR, PAZAR, ReMap; PMID 19828020, 21447827
- SORBS2: DoRothEA, PAZAR; PMID 21447827
- MRTFB: DoRothEA, PAZAR, ReMap; PMID 21447827
- ANKRD26 (ankyrin repeat domain 26): DoRothEA, HTRIdb, PAZAR; PMID 19828020
- SMC2: DoRothEA, HTRIdb, PAZAR; PMID 19828020
- FANCD2OS: HTRIdb; PMID 19828020
- ASCC1: HTRIdb; PMID 19828020
- NCBP1: HTRIdb; PMID 19828020
- SENP3: DoRothEA, HTRIdb, PAZAR; PMID 19828020
- ANGPT2: ARACNe-GTEx, CollecTRI, DoRothEA, ExTRI, GEREDB, KEGG, KEGG-MEDICUS, TFe; PMID 12958144, 16338068, 19491109
- RBFOX2: DoRothEA, PAZAR; PMID 21447827
- UBE2D3: HTRIdb; PMID 19828020
- PYY: HTRIdb; PMID 19828020
- ZGLP1: HTRIdb; PMID 19828020
- HNF1B: HTRIdb; PMID 19828020
- SDHB: CollecTRI, DoRothEA, ExTRI, TRRUST; PMID 17102089, 18252725
- NCOA4: HTRIdb; PMID 19828020
- SPHK1: CollecTRI, DoRothEA, DoRothEA-A, ExTRI, HTRIdb, JASPAR, TFe; PMID 18055454, 19828020
- SEC23IP: ARACNe-GTEx, DoRothEA, HTRIdb, PAZAR; PMID 19828020
- SRSF9: HTRIdb; PMID 19828020
- PLAU (plasminogen activator, urokinase): ARACNe-GTEx, CollecTRI, DoRothEA, ExTRI, NTNU.Curated, TRRUST; PMID 14567996, 19490965
- KCNH5: DoRothEA, PAZAR; PMID 21447827
- TMEM131L: DoRothEA, HTRIdb, PAZAR; PMID 19828020
- EFNA3: HTRIdb; PMID 19828020
- MED9: HTRIdb; PMID 19828020
- SPAG4: DoRothEA, HTRIdb, PAZAR; PMID 19828020
- PPP2R5E (protein phosphatase 2 regulatory subunit B'epsilon): ARACNe-GTEx, DoRothEA, PAZAR; PMID 21447827
- IMMT (inner membrane mitochondrial protein): DoRothEA, PAZAR; PMID 21447827
- MSANTD3 (Myb/SANT DNA binding domain containing 3): ARACNe-GTEx, DoRothEA, HTRIdb, PAZAR; PMID 19828020
- DDX31: HTRIdb; PMID 19828020
- HPN: HTRIdb; PMID 19828020
- PTGS2: CollecTRI, DoRothEA, DoRothEA-A, ExTRI, HTRI, HTRIdb, NTNU.Curated, TFe; PMID 14507857, 16397226, 16818642, 19106818, 21149600, 23144021
- DCTD: HTRIdb; PMID 19828020
- ZHX2: HTRIdb; PMID 19828020
- NSMF: HTRIdb; PMID 19828020
- RSPH9: HTRIdb; PMID 19828020
- LRP4: DoRothEA, PAZAR; PMID 21447827
- SHC4: DoRothEA, HTRIdb, PAZAR; PMID 19828020
- ANKRD37: CollecTRI, DoRothEA, DoRothEA-A, HTRIdb, IntAct, JASPAR, PAZAR; PMID 19828020, 23746844
- INTS13: DoRothEA, HTRIdb, PAZAR; PMID 19828020
- RGS7: DoRothEA, JASPAR, PAZAR; PMID 21447827
- PHPT1: DoRothEA, HTRIdb, PAZAR; PMID 19828020
- TYMS: DoRothEA, HTRIdb, PAZAR; PMID 19828020
- ARRDC3: ARACNe-GTEx, DoRothEA, PAZAR; PMID 21447827
- H2BC26: HTRIdb; PMID 19828020
- SKIDA1 (SKI/DACH domain containing 1): DoRothEA, HTRIdb, PAZAR; PMID 19828020
- SLC50A1: HTRIdb; PMID 19828020
- HSPA4: ARACNe-GTEx, CollecTRI, DoRothEA, ExTRI, HTRI, HTRIdb, NTNU.Curated; PMID 14726529, 15794924, 18683594, 18844219, 20068160
- RDH11: ARACNe-GTEx, DoRothEA, HTRIdb, PAZAR; PMID 19828020
- CORIN: HTRIdb; PMID 19828020
- EHD2: DoRothEA, HTRIdb, PAZAR; PMID 19828020
- MAGI3: DoRothEA, PAZAR; PMID 21447827
- LEO1: DoRothEA, HTRIdb, PAZAR; PMID 19828020
- MAPK7: DoRothEA, HTRIdb, PAZAR; PMID 19828020
- CCL20 (C-C motif chemokine ligand 20): HTRIdb; PMID 19828020
- NAV1: DoRothEA, HTRIdb, PAZAR, ReMap; PMID 19828020
- ZMYND12 (zinc finger MYND-type containing 12): HTRIdb; PMID 19828020
- ST3GAL1: ARACNe-GTEx, DoRothEA, PAZAR; PMID 21447827
- CFAP96: DoRothEA, HTRIdb, PAZAR; PMID 19828020
- WNK3: DoRothEA, HTRIdb, JASPAR, PAZAR; PMID 19828020
- P2RY11: HTRIdb; PMID 19828020
- PTGES: CollecTRI, DoRothEA, TRRUST; PMID 18050215
- ATXN7L1: DoRothEA, PAZAR; PMID 21447827
- NOS1: CollecTRI, DoRothEA, PAZAR, Pavlidis2021; PMID 26458913, 21447827
- CEACAM5: CollecTRI, DoRothEA, DoRothEA-A, ExTRI, HTRI, HTRIdb, NTNU.Curated, TFe; PMID 17657737
- SLC35B4 (solute carrier family 35 member B4): DoRothEA, HTRIdb, PAZAR; PMID 19828020
- BCL7A: DoRothEA, PAZAR; PMID 21447827
- TMEM150A (transmembrane protein 150A): HTRIdb; PMID 19828020
- VKORC1: DoRothEA, HOCOMOCO, HTRIdb, PAZAR; PMID 19828020
- PDXP: DoRothEA, HTRIdb, PAZAR; PMID 19828020
- PTPN22: HTRIdb; PMID 19828020
- PDK1: CollecTRI, GEREDB, KEGG, SIGNOR; PMID 16517405, 17855495, 18269201
- VIM: CollecTRI, DoRothEA, GEREDB, TRRUST; PMID 16956360, 22295844
- TLE4: DoRothEA, PAZAR; PMID 21447827
- SLC38A5: HTRIdb; PMID 19828020
- RSBN1: DoRothEA, HTRIdb, PAZAR; PMID 19828020
- XPC: CollecTRI, DoRothEA, ExTRI, TRRUST; PMID 19934262
- FKBP3: HTRIdb; PMID 19828020
- NUP98: HTRIdb; PMID 19828020
- NADSYN1 (NAD synthetase 1): DoRothEA, HTRIdb, PAZAR; PMID 19828020
- PCMTD1 (protein-L-isoaspartate (D-aspartate) O-methyltransferase domain containing 1): DoRothEA, HTRIdb, PAZAR; PMID 19828020
- TBC1D32: HTRIdb; PMID 19828020
- EXOSC5: DoRothEA, HTRIdb, PAZAR; PMID 19828020
- TUSC2: HTRIdb; PMID 19828020
- PDGFB: CollecTRI, ExTRI, GEREDB, KEGG-MEDICUS; PMID 16136272
- TMEM102: HTRIdb; PMID 19828020
- NT5E: CollecTRI, DoRothEA, ExTRI, RegNetwork, SIGNOR, TFe, TRED, TRRUST; PMID 12370277
- ADPRHL1: DoRothEA, HTRIdb, PAZAR; PMID 19828020
- SERPINB6 (serpin family B member 6): HTRIdb; PMID 19828020
- AP5M1: DoRothEA, HTRIdb, PAZAR; PMID 19828020
- PPFIBP2: HTRIdb; PMID 19828020
- DENND1A: DoRothEA, HTRIdb, PAZAR, ReMap; PMID 19828020
- BIRC3 (baculoviral IAP repeat containing 3): CollecTRI, GEREDB, HTRIdb; PMID 17043658, 19828020
- ADAR: HTRIdb; PMID 19828020
- ARFGEF2: DoRothEA, PAZAR, ReMap; PMID 21447827
- F10: HTRIdb; PMID 19828020
- HOOK2: DoRothEA, HTRIdb, RegNetwork, TRED; PMID 19828020
- DSCAM: DoRothEA, PAZAR, ReMap; PMID 21447827
- NUDT13: DoRothEA, PAZAR; PMID 21447827
- POGLUT3: DoRothEA, HTRIdb, PAZAR; PMID 19828020
- METTL23: HTRIdb; PMID 19828020
- KNTC1: DoRothEA, HTRIdb, PAZAR; PMID 19828020
- INSIG2: DoRothEA, HTRIdb, PAZAR; PMID 19828020
- RTL8C: DoRothEA, HTRIdb, PAZAR; PMID 19828020
- SLC31A1: HTRIdb; PMID 19828020
- KCNE4: DoRothEA, HTRIdb, PAZAR; PMID 19828020
- ABCB9: HTRIdb; PMID 19828020
- AR: CollecTRI, DoRothEA, TRRUST; PMID 17426252, 21056661
- SPTBN1: DoRothEA, HTRIdb, PAZAR; PMID 19828020
- N4BP1: HTRIdb; PMID 19828020
- MAIP1: PAZAR; PMID 21447827
- ZBTB10 (zinc finger and BTB domain containing 10): DoRothEA, PAZAR; PMID 21447827
- GABRR1: DoRothEA, PAZAR; PMID 21447827
- DNAJB9: ARACNe-GTEx, DoRothEA, HTRIdb, PAZAR; PMID 19828020
- DPY30: HTRIdb; PMID 19828020
- FUT8: DoRothEA, PAZAR; PMID 21447827
- SNRPD2: DoRothEA, HTRIdb, PAZAR; PMID 19828020
- PLOD3: HTRIdb; PMID 19828020
- SLC2A14: HTRIdb; PMID 19828020
- TSTD2: DoRothEA, HTRIdb, PAZAR; PMID 19828020
- NEK11: HTRIdb; PMID 19828020
- RGS6 (regulator of G protein signaling 6): DoRothEA, PAZAR, ReMap; PMID 21447827
- CCNI: HTRIdb; PMID 19828020
- RDH12: HTRIdb; PMID 19828020
- PXDN (peroxidasin): DoRothEA, PAZAR; PMID 21447827
- EPO: CollecTRI, DoRothEA, DoRothEA-A, ExTRI, GEREDB, KEGG, NTNU.Curated, PAZAR, Pavlidis2021, RegNetwork, SIGNOR, TFe, TRED, TRRUST; PMID 10202154, 10207038, 10415537, 10477681, 10559391, 10837481, 11001829, 11707426 and 30 more
- METTL1: DoRothEA, HTRIdb, PAZAR; PMID 19828020
- HSPA9: ARACNe-GTEx, DoRothEA, HTRIdb, PAZAR; PMID 19828020
- ZNHIT1: DoRothEA, HTRIdb, PAZAR; PMID 19828020
- NR3C1: CollecTRI, DoRothEA, RegNetwork, TRED, TRRUST; PMID 15699159
- CRISPLD2: ARACNe-GTEx, DoRothEA, PAZAR; PMID 21447827
- HAGH: HTRIdb; PMID 19828020
- PPP1R10 (protein phosphatase 1 regulatory subunit 10): CollecTRI, DoRothEA, DoRothEA-A, HTRIdb, TFe; PMID 19828020
- TOMM34: DoRothEA, PAZAR; PMID 21447827
